ST3GAL6, ST3 beta-galactoside alpha-2,3-sialyltransferase 6 (Homo sapiens)

Lipid-related gene in the LIPID MAPS Proteome Database (LMP001754). Gene ID 10402. UniProt Q9Y274.

Synonyms: SIAT10; ST3GALVI
Map Location: 3q12.1
EC Number: 2.4.99.-
Summary: The protein encoded by this gene is a member of the sialyltransferase family. Members of this family are enzymes that transfer sialic acid from the activated cytidine 5'-monophospho-N-acetylneuraminic acid to terminal positions on sialylated glycolipids (gangliosides) or to the N- or O-linked sugar chains of glycoproteins. This protein has high specificity for neolactotetraosylceramide and neolactohexaosylceramide as glycolipid substrates and may contribute to the formation of selectin ligands and sialyl Lewis X, a carbohydrate important for cell-to-cell recognition and a blood group antigen. Alternative splicing results in multiple transcript variants that encode different protein isoforms. [provided by RefSeq, Sep 2012]
Function: Involved in the synthesis of sialyl-paragloboside, a precursor of sialyl-Lewis X determinant. Has a alpha-2,3- sialyltransferase activity toward Gal-beta1,4-GlcNAc structure on glycoproteins and glycolipids. Has a restricted substrate specificity, it utilizes Gal-beta1,4-GlcNAc on glycoproteins, and neolactotetraosylceramide and neolactohexaosylceramide, but not lactotetraosylceramide, lactosylceramide or asialo-GM1.
Similarity: Belongs to the glycosyltransferase 29 family.
Subcellular Location: Golgi apparatus membrane ; Single-pass type II membrane protein .
Tissue Specificity: Ubiquitous.
Reactome pathways: Keratan sulfate biosynthesis; Keratan sulfate/keratin metabolism; Pre-NOTCH Processing in Golgi; Sialic acid metabolism
GO function: beta-galactoside alpha-2,3-sialyltransferase activity (IDA)
GO process: carbohydrate metabolic process (TAS); cellular protein modification process (IDA); cellular response to interleukin-6 (IEP); glycolipid metabolic process (IDA); glycosaminoglycan metabolic process (TAS); keratan sulfate biosynthetic process (TAS); keratan sulfate metabolic process (TAS); oligosaccharide metabolic process (IDA); protein glycosylation (IEA); sialylation (IDA); small molecule metabolic process (TAS)
GO component: extracellular vesicular exosome (IDA); Golgi membrane (TAS); integral component of Golgi membrane (IEA); integral component of membrane (NAS)
Domains: Glycosyl transferase, family 29; Sialyltransferase